MNXR122086: dATP(dGTP)--DNA purinetransferase

Reaction: a guanine in DNA (MNXM17366) + 2-deoxyribose 5-triphosphate (MNXM91171) = dGTP (MNXM344) + an apyrimidinic site in DNA (MNXM728957)
Mass and charge balanced.
Compounds:
- a guanine in DNA (MNXM17366; metacycM:DNA-Guanines), C10H11N5O10P2*2, charge -2, SMILES [*]OP(=O)([O-])OC[C@H]1O[C@@H](N2C=NC3=C2N=C(N)NC3=O)C[C@@H]1OP(=O)([O-])O[*]
- 2-deoxyribose 5-triphosphate (MNXM91171; chebi:72943), C5H9O13P3, charge -4, SMILES O=P([O-])([O-])OP(=O)([O-])OP(=O)([O-])OC[C@H]1O[C@@H](O)C[C@@H]1O
- dGTP (MNXM344; chebi:61429), C10H12N5O13P3, charge -4, SMILES NC1=NC2=C(N=CN2[C@H]2C[C@H](O)[C@@H](COP(=O)([O-])OP(=O)([O-])OP(=O)([O-])[O-])O2)C(=O)N1
- an apyrimidinic site in DNA (MNXM728957; metacycM:DNA-containing-a-Apyrimidinic-Sites), C5H8O10P2*2, charge -2, SMILES [*]OP(=O)([O-])OC[C@H]1O[C@@H](O)C[C@@H]1OP(=O)([O-])O[*]
EC numbers: 2.6.99.1 (dATP(dGTP)--DNA purinetransferase)

The same reaction in each source database:
- MetaCyc RXN-7910: dGTP + an apurinic site within DNA => deoxyribose triphosphate + a guanine in DNA
